SRB6 (SGD:S000000457)
Organism: Saccharomyces cerevisiae S288C
Type: Gene Ontology causal activity model

Annotated activities:
- SRB6 has no recorded molecular function [no data found: GO_REF:0000015]
- SRB6 acts in positive regulation of transcription by RNA polymerase II [direct assay: PMID 8187178]
Other statements:
- SRB6 (part of core mediator complex) [direct assay: PMID 9891034]